Proposed pathway of carotenoid biosynthesis in Dunaliella bardawil showing specific sites of action by inhibitors
Effect of metabolic inhibitors on growth and carotenoid production in Dunaliella bardawil. Kavitha Mysore Doddaiah, et al. J Food Sci Technol. 2013 Dec;50(6):1130-1136. PMC3791244, F3
